HSPD1: innate immunity interactions
Curated in InnateDB. Organism: Homo sapiens.

APP interacts with HSPD1 (physical association). affinity chromatography technology, PMID 17317785; protein array, PMID 21832049
BRCA1 interacts with HSPD1 (physical association). pull down, epithelial cell, embryonic kidney cell line, PMID 21988832; affinity chromatography technology, PMID 21988832
CTNNB1 physically interacts with HSPD1 (physical interaction). coimmunoprecipitation, kidney cell line, PMID 15492215
ELANE interacts with HSPD1 (physical association). two hybrid, PMID 19506020
HSPD1 interacts with CDK2 (physical association). coimmunoprecipitation, embryonic stem cell line, PMID 21319273; affinity chromatography technology, PMID 21319273
HSPD1 physically interacts with CHUK (physical interaction). coimmunoprecipitation, epithelial cell, colorectal adenocarcinoma cell line, PMID 16840786
IKBKB physically interacts with HSPD1 (physical interaction). coimmunoprecipitation, epithelial cell, colorectal adenocarcinoma cell line, PMID 16840786
IL7R interacts with HSPD1 (physical association). anti bait coimmunoprecipitation, CD4-positive helper T cell, PMID 20167604
ISG15 interacts with HSPD1 (physical association). affinity chromatography technology, PMID 16009940; unspecified method, epithelial cell, cervical cancer cell line, PMID 16009940
ISG15 physically interacts with HSPD1 (physical interaction). coimmunoprecipitation, epithelial cell, cervical cancer cell line, PMID 16009940
NDUFAF1 physically interacts with HSPD1 (physical interaction). tandem affinity purification, kidney cell line, PMID 17344420
TLR1 physically interacts with HSPD1 (physical interaction). two hybrid, PMID 16482509
Ubiquitination reaction involving HSPD1 and UBB (ubiquitination reaction). ubiquitinase assay, T cell, T-lymphocyte cell line, PMID 24816145